SNR49 (SGD:S000007460)
Organism: Saccharomyces cerevisiae S288C
Type: Gene Ontology causal activity model

Annotated activities:
- SNR49 acts in snoRNA guided rRNA pseudouridine synthesis [PMID 15306656]
- SNR49 has rRNA pseudouridylation guide activity [PMID 15306656]
Other statements:
- SNR49 (located in nucleolus) [PMID 15306656]
- SNR49 (part of box H/ACA snoRNP complex) [PMID 15923376]